Variant: IDH1 mutation
KEGG variant 3417v1, Homo sapiens
Type: 
Gene: IDH1  isocitrate dehydrogenase [NADP] cytoplasmic

Variations:
mutation R132P; ClinVar: 375890; dbSNP: rs121913500
mutation R132L; ClinVar: 375889; dbSNP: rs121913500
mutation R132H; ClinVar: 156444; dbSNP: rs121913500
mutation R132S; ClinVar: 375893; dbSNP: rs121913499
mutation R132G; ClinVar: 375892; dbSNP: rs121913499
mutation R132C; ClinVar: 375891; dbSNP: rs121913499

Drugs that target it:
Ivosidenib: D11090<JP/US>
Olutasidenib: D12483<US>
